MNXR177421: RXN-9147.c

Reaction: validoxylamine A = validone 7-phosphate + valienone 7-phosphate
Not balanced or not checked.
Compounds:
- validoxylamine A (MNXM13249; chebi:111505), C14H26NO8, charge 1, SMILES OCC1=C[C@H]([NH2+][C@H]2C[C@H](CO)[C@@H](O)[C@H](O)[C@H]2O)[C@H](O)[C@@H](O)[C@@H]1O
- validone 7-phosphate (MNXM9223; chebi:111523), C7H11O8P, charge -2, SMILES O=C1C[C@H](COP(=O)([O-])[O-])[C@@H](O)[C@H](O)[C@H]1O
- valienone 7-phosphate (MNXM9225; chebi:111522), C7H9O8P, charge -2, SMILES O=C1C=C(COP(=O)([O-])[O-])[C@@H](O)[C@H](O)[C@H]1O

The same reaction in each source database:
- ModelSEED rxn25392 (RXN-9147.c): valienone-7-phosphate + validone-7-phosphate = validoxylamine A
